Organism: Homo sapiens

Complexes listed under this subunit:
1. [this subunit] x2 [PDB; PDB:8zx9, PDB:8zwp, PDB:8zx8, PDB:8zwy, PDB:8zwr, PDB:8zww, PDB:8zx3, PDB:8zx2]

Subunit: B3GALT5